A KEGG ortholog group

[Functional classification]
* KEGG Orthology (KO) > Brite Hierarchies > Protein families: metabolism > Protein phosphatases and associated proteins
* Protein phosphatases and associated proteins > Protein serine/threonine phosphatases > Phosphoprotein phosphatases (PPPs) > Protein phosphatase-1 > PP1-interacting proteins (PIPs)

This ortholog is protein phosphatase 1 regulatory subunit 26.
KEGG ortholog K17565
Symbol: PPP1R26

[Genes in model organisms]
* Homo sapiens (human): PPP1R26
* Mus musculus (house mouse): Ppp1r26
* Rattus norvegicus (rat): Ppp1r26
* Danio rerio (zebrafish): ppp1r26

[Cross-references]
* GO: 0004864

[References]
* Hendrickx A et al. Docking motif-guided mapping of the interactome of protein phosphatase-1. Chem Biol 16:365-71 (2009) PMID:19389623
